sodorifen biosynthesis

Organisms with evidence: Serratia plymuthica 4Rx13
Source: MetaCyc
The source copy stores no step order; order and directions below are inferred from shared metabolites.

Steps:
1. S-adenosyl-L-methionine + (2E,6E)-farnesyl diphosphate => pre-sodorifen diphosphate + S-adenosyl-L-homocysteine + H+ (EC 2.1.1.363; RXN-20720)
   enzyme: pre-sodorifen synthase [Serratia plymuthica 4Rx13], encoded by sodC (A0A318P5Q0)
2. pre-sodorifen diphosphate => sodorifen + diphosphate (EC 4.2.3.205; RXN-20719)
   enzyme: sodorifen synthase [Serratia plymuthica 4Rx13], encoded by sodD (A0A318P116)

Genes (2): sodC, sodD

Identifier: PWY-8064
Pathway class: Sesquiterpenoid Biosynthesis
Expected taxonomic range: Bacteria
